Target: CDK4
Organism: Homo sapiens
Identifier: P11802
Protein name: Cyclin-dependent kinase 4

Regulation collected from pathway and interaction resources:
CCND1 (G1/S-specific cyclin-D1) activates CDK4 [BioGRID, Cui2007, DIP, HINT, HPRD, InnateDB, IntAct, KEGG, Lit-BM-17, SIGNOR, SPIKE, Wang; PMID 21306487, 9372967, 9837900, 19237565, 19470470, 10580009, 15681588, 15735718, 16431923, 21242975, 23007395, 23543736, 24218572, 24855949, 25502805, 25910212, 31217276, 31831640, 33961781, 34591642, 7568034, 8662825, 8756624, 9106657, 9228064, 9447971, 15232106, 19075005, 9150368, 25416956, 25241761, 27107012, 31515488, 10908655, 11160398, 11360184, 12036906, 16985050, 17205132, 18537972, 19767775, 20837141, 23707388, 23718855, 26203195, 8259215, 8867812, 8978686, 9178893, 23562856, 7736585, 17517622, 17145710]
CDKN1B (Cyclin-dependent kinase inhibitor 1B) inhibits CDK4 [HINT, HPRD, IntAct, KEGG, Lit-BM-17, NetPath, REACH, SPIKE, Wang; PMID 11360184, 11940657, 16326706, 17053782, 19470470, 23543736, 31831640, 32707033, 33961781, 34591612, 9106657, 10908655, 25241761, 10198259, 15695403, 16782892, 18285702, 18615582, 18850315, 20837141, 21439954, 23602568, 23707388, 26186194, 8978686, 9311993, 9464540, 9632134, 9658399, 14597415, 17092340, 16189514]
CCND3 (G1/S-specific cyclin-D3) activates CDK4 [DIP, HINT, HPRD, HuRI, IntAct, Lit-BM-17, NetPath, SPIKE, Wang; PMID 19237555, 11896535, 14641107, 16096642, 25910212, 26496610, 30217970, 33961781, 34591612, 9106657, 9447971, 10342870, 15232106, 16189514, 21516116, 21988832, 25416956, 27107012, 31515488, 32296183, 11360184, 16782892, 16985050, 23880157, 26186194, 9716181, 10477583, 14597415, 9508775, 17517622]
CDKN2A (Tumor suppressor ARF) inhibits CDK4 [BioGRID, HINT, HPRD, IntAct, KEGG, Lit-BM-17, MPPI, SIGNOR, SPIKE, Wang; PMID 10719365, 12529334, 10022865, 10491434, 10580009, 11556834, 11900540, 15065884, 17353931, 17517622, 17881001, 17909018, 17955473, 24855949, 26496610, 32707033, 33961781, 35271311, 8259215, 9228064, 9529249, 15232106, 10585280, 23455922, 23602568, 26186194, 28042499, 16161044, 8891723, 17145710]
CDKN2A (Cyclin-dependent kinase inhibitor 2A) inhibits CDK4 [BioGRID, HINT, HPRD, IntAct, KEGG, Lit-BM-17, MPPI, SIGNOR, SPIKE, Wang; PMID 10719365, 12529334, 10022865, 10491434, 10580009, 11556834, 11900540, 15065884, 17353931, 17517622, 17881001, 17909018, 17955473, 24855949, 26496610, 32707033, 33961781, 35271311, 8259215, 9228064, 9529249, 15232106, 10585280, 23455922, 23602568, 26186194, 28042499, 16161044, 8891723, 17145710]
CDKN1A (Cyclin-dependent kinase inhibitor 1) inhibits CDK4 [Cui2007, HINT, HPRD, IntAct, KEGG, Lit-BM-17, REACH, SIGNOR, SPIKE, Wang; PMID 16962592, 23007395, 23543736, 23737759, 30833792, 31831640, 33961781, 8242751, 8756624, 9106657, 15232106, 12383116, 15169570, 15695403, 17556661, 18850315, 20102411, 23443559, 8622677, 9464540, 9632134, 9658399, 30193583, 7626805, 16189514]
CDKN2C (Cyclin-dependent kinase 4 inhibitor C) inhibits CDK4 [Cui2007, HINT, HPRD, HuRI, IntAct, KEGG, Lit-BM-17, SIGNOR, SPIKE, Wang; PMID 10022865, 11900540, 17353931, 25910212, 32707033, 33961781, 35271311, 8001816, 21988832, 25416956, 27107012, 31515488, 32296183, 23455922, 23602568, 26186194, 8891723, 16915296, 17145710]
CDK7 (Cyclin-dependent kinase 7) activates CDK4 [ACSN, DIP, HPRD, Kinexus, PhosphoNetworks, PhosphoPoint, PhosphoSite, RLIMS-P, SIGNOR, Sparser, Wang, iPTMnet, phosphoELM; PMID 11900249, 12459251, 12648680, 12814430, 15703371, 16697054, 16782892, 17386261, 17884153, 19667075, 19809470, 19847258, 7533895, 16327805, 14754892, 8139570, 14597415, 28368408]
CDKN2B (Cyclin-dependent kinase 4 inhibitor B) inhibits CDK4 [HINT, HPRD, HuRI, IntAct, Lit-BM-17, SIGNOR, SPIKE, Wang; PMID 10022865, 23602568, 25910212, 26496610, 32707033, 33961781, 7478582, 9111314, 9163429, 16169070, 16189514, 19447967, 21900206, 31515488, 32296183, 23455922, 26186194, 9042862]
CCND2 (G1/S-specific cyclin-D2) activates CDK4 [Cui2007, DIP, HINT, HPRD, HuRI, IntAct, NetPath, SPIKE, Wang; PMID 9325318, 11291051, 11896535, 25910212, 30217970, 33961781, 9447971, 27107012, 31515488, 32296183, 10477583, 16189514, 17517622]
CCNH (Cyclin-H) activates CDK4 [ACSN, Wang; PMID 11900249, 12459251, 12648680, 12814430, 15703371, 16697054, 16782892, 17386261, 17884153, 19667075, 19809470, 19847258, 7533895]
CDC25A (M-phase inducer phosphatase 1) activates CDK4 [ACSN, DEPOD, KEGG, SIGNOR, Wang; PMID 1075565, 15279786, 17303408, 17568790, 17660363, 18073536, 18590585, 18786381, 7575488, 10454565, 11585757, 23429262, 27485204]
GSK3B (Glycogen synthase kinase-3 beta) inhibits CDK4 [ACSN, Wang; PMID 10385618, 10486203, 11124803, 11152665, 12459251, 12615961, 12969793, 14536078, 16039586, 16732330, 18167338, 19757160, 20537194]
MNAT1 (CDK-activating kinase assembly factor MAT1) activates CDK4 [ACSN, Wang; PMID 11900249, 12459251, 12648680, 12814430, 15703371, 16697054, 16782892, 17386261, 17884153, 19667075, 19809470, 19847258, 7533895]
CDKN2D (Cyclin-dependent kinase 4 inhibitor D) activates (majority of sources) or inhibits CDK4 [HINT, HPRD, HuRI, IntAct, SPIKE, Wang; PMID 10022865, 25910212, 32707033, 33961781, 7739548, 16189514, 25416956, 27107012, 31515488, 32296183, 16915296]
SERTAD1 (SERTA domain-containing protein 1) inhibits CDK4 [ACSN, HINT, HPRD; PMID 11960696, 8001816, 8078588, 8259215, 8741839, 10580009, 15065884]
CDKN1C (Cyclin-dependent kinase inhibitor 1C) inhibits CDK4 [HINT, HPRD, SPIKE, Wang; PMID 10713702, 33961781, 9106657, 17145710]
MYC (Myc proto-oncogene protein) activates CDK4 [HINT, Lit-BM-17, SPIKE, Wang; PMID 22094256, 21988832, 11602341, 17093053]
LYN (Tyrosine-protein kinase Lyn) acts on CDK4 [InnateDB, Kinexus, PhosphoSite, SPIKE, iPTMnet; PMID 17353931, 18479465, 17145710]
MAPK8 (Mitogen-activated protein kinase 8) acts on CDK4 [PhosphoSite; PMID 14754892, 16782892, 28566333]
NFATC2 (Nuclear factor of activated T-cells, cytoplasmic 2) inhibits CDK4 [ACSN, Wang; PMID 11030334, 11402342, 12453415]
CCNH+CDK7+MNAT1 complex activates CDK4 [SIGNOR; PMID 8139570]
CDC37+HSP90AA1 complex activates CDK4 [SPIKE; PMID 15661534]
MAPK9 (Mitogen-activated protein kinase 9) acts on CDK4 [PhosphoSite, REACH; PMID 28368408]
SRC (Proto-oncogene tyrosine-protein kinase Src) acts on CDK4 [Kinexus, PhosphoSite, Sparser, iPTMnet; PMID 18479465]
YES1 (Tyrosine-protein kinase Yes) inhibits CDK4 [Kinexus, PhosphoSite, SIGNOR, iPTMnet; PMID 18479465]
Signalling regulators without a cited paper, each inhibits CDK4: ATF2, JUND, NFATC1, NFATC3, TGFB1 [Wang]; CCNA2 [Cui2007, Wang]; CDK1, CDK2, S100A4, SLC12A9 [KEGG]
Signalling regulators without a cited paper, each activates CDK4: E2F1, ETS1, FOS, GADD45A, IL6, JUN, KAT2A, MAPK1, MAPK3, MAX, POU4F2, SMURF1, SUPT3H, SUPT7L, TAF10, TAF12, TAF9, TRIM25, TRRAP [Wang]; PCNA [Cui2007, Wang]
MYC (Myc proto-oncogene protein) induces transcription of CDK4 [DoRothEA-A, ENCODE-proximal, ExTRI, FANTOM4, HTRI, HTRIdb, IntAct, KEGG, PAZAR, Pavlidis2021, RegNetwork, SIGNOR, TFactS, TRED, TRRUST, DoRothEA confidence A; PMID 10688915, 11983916, 12835716, 14519204, 15208653, 17728244, 18414489, 21384303, 22395148, 24951594]
TP53 (Cellular tumor antigen p53) represses transcription of CDK4 [ARACNe-GTEx, ExTRI, GEREDB, TRRUST, DoRothEA confidence D; PMID 17196522, 17530187, 18769160, 19027820, 19771278, 22270849, 7851794, 8846917]
NFKB1 complex induces transcription of CDK4 [ExTRI, TRRUST; PMID 18425349, 18769160, 24296733]
NFKB1+NFKB2 complex induces transcription of CDK4 [ExTRI, TRRUST; PMID 18425349, 18769160, 24296733]
NFKB1+REL complex induces transcription of CDK4 [ExTRI, TRRUST; PMID 18425349, 18769160, 24296733]
NFKB1+RELA complex induces transcription of CDK4 [ExTRI, TRRUST; PMID 18425349, 18769160, 24296733]
NFKB1+RELB complex induces transcription of CDK4 [ExTRI, TRRUST; PMID 18425349, 18769160, 24296733]
NFKB2 complex induces transcription of CDK4 [ExTRI, TRRUST; PMID 18425349, 18769160, 24296733]
NFKB2+REL complex induces transcription of CDK4 [ExTRI, TRRUST; PMID 18425349, 18769160, 24296733]
NFKB2+RELA complex induces transcription of CDK4 [ExTRI, TRRUST; PMID 18425349, 18769160, 24296733]
NFKB2+RELB complex induces transcription of CDK4 [ExTRI, TRRUST; PMID 18425349, 18769160, 24296733]
REL complex induces transcription of CDK4 [ExTRI, TRRUST; PMID 18425349, 18769160, 24296733]
RELA complex induces transcription of CDK4 [ExTRI, TRRUST; PMID 18425349, 18769160, 24296733]
RELA+RELB complex induces transcription of CDK4 [ExTRI, TRRUST; PMID 18425349, 18769160, 24296733]
RELB complex induces transcription of CDK4 [ExTRI, TRRUST; PMID 18425349, 18769160, 24296733]
REL+RELA complex induces transcription of CDK4 [ExTRI, TRRUST; PMID 18425349, 18769160, 24296733]
REL+RELB complex induces transcription of CDK4 [ExTRI, TRRUST; PMID 18425349, 18769160, 24296733]
JUND (Transcription factor JunD) represses transcription of CDK4 [ExTRI, NTNU.Curated; PMID 17253961, 20181929]
NFKB1 (Nuclear factor NF-kappa-B p105 subunit) induces transcription of CDK4 [ARACNe-GTEx, ExTRI, KEGG, TRRUST, DoRothEA confidence A; PMID 18425349, 24296733]
ATF2 (Cyclic AMP-dependent transcription factor ATF-2) represses transcription of CDK4 [ExTRI, NTNU.Curated; PMID 20181929]
ESR1 (Estrogen receptor) induces transcription of CDK4 [TRRUST, DoRothEA confidence D; PMID 22179484]
FOS (Protein c-Fos) induces transcription of CDK4 [ENCODE-proximal, ExTRI, KEGG, PAZAR, DoRothEA confidence A; PMID 8846917]
GATA4 (Transcription factor GATA-4) induces transcription of CDK4 [ExTRI, NTNU.Curated; PMID 18591257]
IRF1 (Interferon regulatory factor 1) represses transcription of CDK4 [TRRUST, DoRothEA confidence D; PMID 22200613]
KLF4 (Krueppel-like factor 4) induces transcription of CDK4 [ExTRI, NTNU.Curated; PMID 23884787]
NFATC2 (Nuclear factor of activated T-cells, cytoplasmic 2) represses transcription of CDK4 [ExTRI, FANTOM4, GOA, KEGG, DoRothEA confidence A; PMID 12453415]
NR3C1 (Glucocorticoid receptor) represses transcription of CDK4 [TRRUST, DoRothEA confidence D; PMID 9154817]
RELA (Transcription factor p65) induces transcription of CDK4 [ARACNe-GTEx, KEGG, TRRUST, DoRothEA confidence A; PMID 18425349]
SATB1 (DNA-binding protein SATB1) induces transcription of CDK4 [TRRUST, DoRothEA confidence D; PMID 22583549]
SIN3B (Paired amphipathic helix protein Sin3b) induces transcription of CDK4 [IntAct; PMID 24951594]
SOX6 (Transcription factor SOX-6) represses transcription of CDK4 [TRRUST, DoRothEA confidence D; PMID 21084391]
SOX9 (Transcription factor SOX-9) activates (majority of sources) or inhibits CDK4 [TRRUST, DoRothEA confidence D; PMID 20651055]
SP1 (Transcription factor Sp1) induces transcription of CDK4 [ExTRI, GEREDB, TRRUST, DoRothEA confidence D; PMID 19017637]
STAT3 (Signal transducer and activator of transcription 3) induces transcription of CDK4 [ARACNe-GTEx, TRRUST, DoRothEA confidence A; PMID 22218594]
USF1 (Upstream stimulatory factor 1) induces transcription of CDK4 [DoRothEA-A, ENCODE-proximal, ExTRI, FANTOM4, HOCOMOCO, HTRI, HTRIdb, NTNU.Curated, DoRothEA confidence A; PMID 15208653]
USF2 (Upstream stimulatory factor 2) induces transcription of CDK4 [ENCODE-proximal, HOCOMOCO, HTRI, HTRIdb, DoRothEA confidence C; PMID 15208653]
Transcription factors without a cited paper, each regulates transcription of CDK4: ETS1 [KEGG, PAZAR, DoRothEA confidence A]
Transcription factors without a cited paper, each induces transcription of CDK4: NR1H3+RXRA, PPARA+RXRA [KEGG-MEDICUS]
hsa-miR-34a targets the mRNA of CDK4 [miRDeathDB, miRTarBase; PMID 19890883, 17914404, 19461653, 21128241]
hsa-miR-124-3p targets the mRNA of CDK4 [miRTarBase; PMID 23404119, 23761023, 27323123]
hsa-miR-34c-5p targets the mRNA of CDK4 [miRTarBase, ncRDeathDB; PMID 19461653, 20924086, 23155254]
hsa-miR-1-3p targets the mRNA of CDK4 [miRTarBase; PMID 27247259, 28159933]
hsa-miR-195-5p targets the mRNA of CDK4 [miRTarBase; PMID 22289176, 23544130]
hsa-miR-34b-3p targets the mRNA of CDK4 [miRTarBase, ncRDeathDB; PMID 20924086, 23155254]
hsa-miR-34b;hsa-miR-34b* targets the mRNA of CDK4 [miRTarBase, ncRDeathDB; PMID 19461653, 23155254]
hsa-miR-486 targets the mRNA of CDK4 [miRTarBase; PMID 27049724, 33955505]
hsa-miR-145 targets the mRNA of CDK4 [miRTarBase; PMID 21092188]
hsa-miR-181c targets the mRNA of CDK4 [miRTarBase; PMID 36676955]
hsa-miR-206 targets the mRNA of CDK4 [miRTarBase; PMID 24289491]
hsa-miR-223-3p targets the mRNA of CDK4 [miRTarBase; PMID 31862778]
hsa-miR-24-3p targets the mRNA of CDK4 [miR2Disease, miRTarBase, miRecords; PMID 19748357]
hsa-miR-29a-3p targets the mRNA of CDK4 [miRTarBase; PMID 25889078]
hsa-miR-302a-3p targets the mRNA of CDK4 [miRTarBase; PMID 18710938]
hsa-miR-34a* targets the mRNA of CDK4 [miRDeathDB; PMID 19890883]
hsa-miR-34c-3p targets the mRNA of CDK4 [ncRDeathDB; PMID 23155254]
hsa-miR-449 targets the mRNA of CDK4 [miRTarBase; PMID 19833767]
hsa-miR-483-3p targets the mRNA of CDK4 [miRTarBase; PMID 23429262]
hsa-miR-497 targets the mRNA of CDK4 [miRTarBase; PMID 23544130]
hsa-miR-506 targets the mRNA of CDK4 [miRTarBase; PMID 24604117]
hsa-miR-539-5p targets the mRNA of CDK4 [miRTarBase; PMID 26559153]
hsa-miR-545-3p targets the mRNA of CDK4 [miRTarBase, ncRDeathDB; PMID 24505359]
hsa-miR-545-5p targets the mRNA of CDK4 [ncRDeathDB; PMID 24505359]
hsa-miR-7-5p targets the mRNA of CDK4 [miRTarBase; PMID 34719318]
6918852 inhibits CDK4 [SIGNOR; PMID 22037378]
Small molecules without a cited paper, each acts on CDK4: 44631912, 46220502, 5330286, 56649450, 5743 [CancerDrugsDB]
Dephosphorylation at Tyr17 by CDC25A [SIGNOR; PMID 23429262, 27485204]
Phosphorylation at Tyr17 by CDC25A [SIGNOR; PMID 23429262]; YES1 [KEA, PhosphoSite, SIGNOR; PMID 18479465]; SRC [KEA, PhosphoSite, Sparser; PMID 18479465]; LYN [KEA, PhosphoSite; PMID 18479465]
Phosphorylation at Thr172 by CDK7 [HPRD, KEA, PhosphoNetworks, PhosphoSite, RLIMS-P, SIGNOR, Sparser, phosphoELM; PMID 14754892, 8139570, 14597415, 28368408]; CCNH [SIGNOR; PMID 8139570]; MNAT1 [SIGNOR; PMID 8139570]; MAPK9 [PhosphoSite, REACH; PMID 28368408]; MAPK8 [PhosphoSite]
Binding partners, no direction known: ASPM [HINT, SPIKE; PMID 17353931, 26496610, 17145710]; CDK6 [Cui2007, HINT, Wang; PMID 33961781]; EPHB2 [KEGG]; HOOK1 [HINT, HuRI, IntAct; PMID 25910212, 25416956, 31515488, 32296183]; HSP90AA1 [DIP, HINT; PMID 8703009, 16611982, 32707033, 33961781]; HSP90AB1 [HINT, IntAct, Lit-BM-17; PMID 27339980, 32707033, 33961781, 36279628, 22939624, 23455922, 26186194]; JUN [KEGG]; MAPK1 [KEGG]; NFATC1 [KEGG]; YBX3 [Lit-BM-17, Wang; PMID 10100871]

Intercellular roles and location: intracellular, receptor, tight junction
SIGNOR pathways: Pancreatic ductal adenocarcinoma (PDA)
NetPath pathways: B cell receptor (BCR); Follicle-stimulating hormone (FSH); Thyroid-stimulating hormone (TSH); Transforming growth factor beta (TGF-beta) receptor